P-type Cu2+ transporter
EC 7.2.2.9
Class: Translocases > Catalysing the translocation of inorganic cations > Linked to the hydrolysis of a nucleoside triphosphate
Systematic name: ATP phosphohydrolase (P-type, Cu2+-exporting)
Also called: Cu2+-exporting ATPase; copB (gene name)

Reaction
- ATP + H2O + Cu2+[side 1] = ADP + phosphate + Cu2+[side 2]

Substrates
- ATP; H2O; Cu2+[side 1]

Products
- ADP; phosphate; Cu2+[side 2]

Comment
- A P-type ATPase that undergoes covalent phosphorylation during the transport cycle. The enzyme from the termophilic archaeon Archaeoglobus fulgidus is involved in copper extrusion from the cell [1,2].

Orthologs
- P-type Cu2+ transporter (copB, K01533)

History
- EC 7.2.2.9 created 2000 as EC 3.6.3.4, modified 2013, transferred 2018 to EC 7.2.2.9

References
- Mana-Capelli S et al. Archaeoglobus fulgidus CopB is a thermophilic Cu2+-ATPase: functional role of its histidine-rich-N-terminal metal binding domain. J Biol Chem 278:40534-41 (2003) PMID:12876283
- Jayakanthan S et al. Conformations of the apo-, substrate-bound and phosphate-bound ATP-binding domain of the Cu(II) ATPase CopB illustrate coupling of domain movement to the catalytic cycle. Biosci Rep 32:443-53 (2012) PMID:22663904
